MNXR112970: L-sorbose:acceptor 1-oxidoreductase

Reaction: Reduced acceptor + 1-dehydro-L-sorbose = alpha-L-sorbopyranose + Acceptor
Not balanced or not checked.
Compounds:
- Reduced acceptor (MNXM1102419; keggC:C00030)
- 1-dehydro-L-sorbose (MNXM7489; chebi:48657), C6H10O6, charge 0, SMILES O=CC(=O)[C@@H](O)[C@H](O)[C@@H](O)CO
- alpha-L-sorbopyranose (MNXM1364097; chebi:10295), C6H12O6, charge 0, SMILES OC[C@@]1(O)OC[C@H](O)[C@@H](O)[C@@H]1O
- Acceptor (MNXM8975; keggC:C00028)
EC numbers: 1.1.99.32 (L-sorbose 1-dehydrogenase)

The same reaction in each source database:
- KEGG R09551 (L-sorbose:acceptor 1-oxidoreductase): L-Sorbose + Acceptor <=> L-Sorbosone + Reduced acceptor
